MNXR172501: reaction in the MetaNetX namespace

Reaction: KPR + 2-dehydropantoate = Enzyme-ligand complex
Not balanced or not checked.
Compounds:
- KPR (MNXM1099959; sabiorkM:30531)
- 2-dehydropantoate (MNXM959; chebi:11561), C6H9O4, charge -1, SMILES CC(C)(CO)C(=O)C(=O)[O-]
- Enzyme-ligand complex (MNXM162296; sabiorkM:29030)

The same reaction in each source database:
- SABIO-RK 14665: 2-Dehydropantoate + KPR = Enzyme-ligand complex
